The schematic representation of our working model
Regulatory T cells and Atherosclerosis. Jahaira Lopez Pastrana, et al. J Clin Exp Cardiolog. ;2012(Suppl 12):002. PMC3757946, F1

The schematic representation of our working model. Several cardiovascular risk factors induce pro-inflammatory signaling pathway inducing T cells activation. T effector cell activation promotes pro-inflammatory cytokines leading to break-down of immune tolerance and finally autoimmune disease. In contrast, enhance Tregs expansion and function inhibit Atherosclerosis by maintaining immune tolerance. Suppression of Teff and others immune cells by Treg is proposed in 5 mechanisms: Cell-Cell contact, Granzytmes, Suppressive Cytokines, Adenosine and micro RNA. Vitamin D3, Statins and IL-2 are new therapeutic targets that promote Treg survival and homeostasis in order to maintain the balance in the immune system.

Possible Homo sapiens genes, matched automatically to the figure's text: CD40, IL4, TGFB2, IL2, IL10, TNF, TGFB3, TGFB1
